Type: chemical
Organism: Homo sapiens

Targets:
- [this chemical] down-regulates the activity of AVPR2 by chemical inhibition. PMID 20471258

Regulator: conivaptan
Identifier: CHEBI:681850